Relations of Homo sapiens OAS3 in Comparative Toxicogenomics Database, through Pathway Commons
This database curates links between chemicals and genes. Its gene-to-gene pairs are inferred by rule, often only because both genes are linked to the same chemical, so the cited papers may not show a direct effect.

OAS3 has its expression controlled by IFNA1 [PMID 20370541]; IFNA13 [PMID 20370541]; IFNA2.
OAS3 has its state changed by AQP7 [PMID 11972053, 32406909]; AQP9 [PMID 11972053, 19341753, 32406909]; AS3MT [PMID 28537708, 32406909]; CTSL [PMID 23968587, 32406909]; GSTO1 [PMID 16930657, 32406909]; PNP [PMID 12928150, 19248796, 32406909]; SLCO1B1 [PMID 16479312, 32406909].
OAS3 is affected by (-)-epigallocatechin 3-gallate [PMID 32512070]; 17beta-estradiol [PMID 19619570, 21185374]; 2,2',4,4',5,5'-hexachlorobiphenyl [PMID 23146750]; 2,2',4,4'-Tetrabromodiphenyl ether [PMID 23146750, 31675489]; 2,3,7,8-tetrachlorodibenzodioxine [PMID 19619570, 20106945, 21632981]; 2,4,6-tribromophenol [PMID 31675489]; 2,4-dibromophenyl 2,4,6-tribromophenyl ether [PMID 31675489]; 3,3',5,5'-tetrabromobisphenol A [PMID 31675489]; 6alpha-methylprednisolone [PMID 19192274]; Arsenic [PMID 32525701]; BKM120 [PMID 36139627]; Copper [PMID 20971185]; Lactic Acid [PMID 30851411]; N(alpha)-methyl-L-tryptophan [PMID 31054353]; S-(1,2-dichlorovinyl)-L-cysteine [PMID 35811015]; aflatoxin [PMID 34561900]; all-trans-retinoic acid [PMID 33167477]; alpha phellandrene [PMID 25075043]; aristolochic acid A [PMID 33212167]; arsenite(3-) [PMID 32406909]; azathioprine [PMID 19192274]; benzo[a]pyrene [PMID 32234424]; bisphenol A [PMID 31675489]; calcitriol [PMID 21592394]; cisplatin [PMID 21151649, 27392435].
OAS3 is affected by copper(II) sulfate [PMID 19549813]; cyclosporin A [PMID 20106945, 22147139, 25562108]; decabromodiphenyl ether [PMID 31675489]; dicrotophos [PMID 28302478]; dioxygen [PMID 26516004]; diuron [PMID 35967413]; doxorubicin [PMID 29803840]; iohexol [PMID 29705293]; iopamidol [PMID 29705293]; ivermectin [PMID 32959892]; lipopolysaccharide [PMID 25890327, 26582142, 35811015]; nickel atom [PMID 23195993, 25583101]; nickel sulfate [PMID 22714537]; paracetamol [PMID 21420995]; perfluorooctanoic acid [PMID 37738295]; quercetin [PMID 21632981]; ribonucleotide; silicon dioxide [PMID 22300531, 25351596, 29341224]; sodium arsenite [PMID 34032870]; sotorasib [PMID 36139627]; succimer [PMID 26378955]; tamoxifen [PMID 19155303]; temozolomide [PMID 31758290]; tert-butyl hydroperoxide [PMID 15336504]; testosterone [PMID 21592394].
OAS3 is affected by trametinib [PMID 36139627]; urethane [PMID 28818685]; valproic acid [PMID 29154799]; zidovudine [PMID 20370541].
OAS3 is in a complex with G3BP1.